phosphoenolpyruvate synthetase (Phosphoenolpyruvate synthase, ppsA, UniProt P23538)

Organism: Escherichia coli K-12
EC: 2.7.9.2
Copies in the complex: 2

Reactions catalysed:
Phosphoenolpyruvic acid + Adenosine monophosphate + Phosphate + 2 Hydrogen Ion => Adenosine triphosphate + Water + Pyruvic acid
Water + Adenosine triphosphate + Pyruvic acid => Adenosine monophosphate + Phosphate + 2 Hydrogen Ion + Phosphoenolpyruvic acid

Function:
Involved in catalytic activity. Catalyzes the phosphorylation of pyruvate to phosphoenolpyruvate.